Pathway figure: Developmental origin of tendon diversity in Drosophila melanogaster
Paper: Developmental origin of tendon diversity in Drosophila melanogaster . Blandine Moucaud, et al. Front Physiol. 2023;14:1176148. PMC10151533, F2
Automatic matches of the figure's words to Homo sapiens gene names (unchecked): ROBO2, ROBO1, ROBO3, HTL, EGFR

Caption: Larval muscle guidance during embryogenesis and tendon development of leg muscles. (A) Known molecular actors controlling myotube guidance/arrest toward tendon cells during embryogenesis. Slit is cleaved by Amontillado protease () into a rapidly degraded Slit-C fragment and a Slit-N that remains tethered to the membrane of the expressing cell by binding to the robo2 receptor. Slit-N is interpreted as a short-range repulsive and/or arrest signal by approaching myotubes through its interaction with Robo1/3 and Syndecan co-receptors (). Later, it was proposed that Robo1/3 functions in the muscle arrest through its interaction with the LRT protein. Other molecules also impact muscle guidance: the complex Kon/Ed/Grip accumulates at the tip of some myotubes and interacts with LanB1to promote their migration. Wnt5 protein is secreted by both muscle and tendon cells and acts through Drl and Dnt transmembrane receptors to regulate muscle migratory behavior. FGF signaling is also an essential regulator of myotube guidance through the regulation of cytoskeletal regulatory proteins. Figure is adapted from . (B) Terminal differentiation of tendon larval muscles. Myotubes reaching their site of attachment release the vein ligand. Vein accumulates at the MTJ and binds to its receptor (EGFR) at the tendon cell membrane. EGF pathway activation triggers a switch between How (L) and How (S) isoforms. Both How isoforms can bind sr mRNA, How (L) isoform represses the sr mRNA nuclear export and leads to its degradation and How (S) favors the splicing of the srA isoform, leading to upregulation of the srA protein that triggers tendon terminal differentiation. (C) Hypothetical model depicting dar1 function in long tendon development of leg. dar1-independent phase: In the first phase of long tendon morphogenesis, Notch and odd are responsible for epithelium folding (i.e., invagination). During this phase, Notch is also responsible for initiating the tendon progenitor commitment by inducing stripe expression in a few epithelial cells (). Stripe then induces dar1 expression. dar1-dependent phase: During the second phase, dar1 regulates cytoskeleton remodeling and filopodia formation to promote collective cell migration and tendon elongation. In turn, the pulling mechanical forces may instigate the recruitment of new Sr-positive cells.
